# RUN and FYVE domain-containing protein 3
KEGG ortholog K24776
Symbol: RUFY3

Functional classification:
* KEGG Orthology (KO) > Brite Hierarchies > Protein families: genetic information processing > Membrane trafficking
* KEGG Orthology (KO) > Brite Hierarchies > Protein families: signaling and cellular processes > Cytoskeleton proteins
* Membrane trafficking > Endosome - Lysosome transport > Arf GTPases and associated proteins > Other Arf associated proteins
* Cytoskeleton proteins > Eukaryotic cytoskeleton proteins > Actin filaments / Microfilaments > Actin-binding proteins > Others

Genes in model organisms:
* Homo sapiens (human): RUFY3
* Mus musculus (house mouse): Rufy3
* Rattus norvegicus (rat): Rufy3
* Danio rerio (zebrafish): rufy3

Cross-references:
* GO: 0034452

References:
* Wang G et al. PAK1 regulates RUFY3-mediated gastric cancer cell migration and invasion. Cell Death Dis 6:e1682 (2015) doi:10.1038/cddis.2015.50
